# glucose-6-phosphate dehydrogenase (APG1, UniProt Q43727)

Organism: Arabidopsis thaliana
EC: 1.1.1.49

## Reactions catalysed
β-D-Glucose 6-phosphate + NADP => 6-Phosphonoglucono-D-lactone + NADPH + Hydrogen Ion

## Function
Glucose-6-phosphate dehydrogenase is an enzyme found in the chloroplast that catalyzes a reaction in the pentose phosphate pathway whereby beta-D-glucose 6-phosphate is converted into 6-phosphonoglucono-D-lactone, reducing NADP to NADPH in the process. In Arabidopsis thaliana, it is encoded by 4 genes (APG1, At5g13110, At1g24280, At1g09420).